Reaction: H2O + alpha-(Dihydroxyphosphinylmethyl)acrylate <-> 2-Phosphonomethyl-3-hydroxypropanoate (SABIO-RK)

Saccharomyces cerevisiae: phosphopyruvate hydratase (EC 4.2.1.11). Source: Nuclear relaxation and kinetic studies of the role of Mn 2+ in the mechanism of enolase (PMID 4572991).
  - H2O + alpha-(Dihydroxyphosphinylmethyl)acrylate => 2-Phosphonomethyl-3-hydroxypropanoate; activated by Magnesium chloride; pH 7.5, 25 °C; kcat 1.7 s^-1, Km(alpha-(Dihydroxyphosphinylmethyl)acrylate) 1.28e-05 ± 3.8e-06 M, concentration(Magnesium chloride) 0.0002 M, concentration(alpha-(Dihydroxyphosphinylmethyl)acrylate) 1.32e-05 to 0.000265 M, Kd(alpha-(Dihydroxyphosphinylmethyl)acrylate) 8e-06 ± 5e-06 M